Left side:
- phloretin: CHEBI:17276; formula C15H14O5, charge 0; SMILES O=C(CCc1ccc(O)cc1)c1c(O)cc(O)cc1O
- ATP [ATP(4−)]: CHEBI:30616; formula C10H12N5O13P3, charge -4; SMILES Nc1ncnc2c1ncn2[C@@H]1O[C@H](COP(=O)([O-])OP(=O)([O-])OP(=O)([O-])[O-])[C@@H](O)[C@H]1O
- H2O [water]: CHEBI:15377; formula H2O, charge 0; SMILES O
Right side:
- phloretin 2'-O-phosphate [phloretin 2'-O-phosphate(2-)]: CHEBI:747545; formula C15H13O8P, charge -2
- AMP [adenosine 5'-monophosphate(2−)]: CHEBI:456215; formula C10H12N5O7P, charge -2; SMILES Nc1ncnc2c1ncn2[C@@H]1O[C@H](COP(=O)([O-])[O-])[C@@H](O)[C@H]1O
- phosphate [hydrogenphosphate]: CHEBI:43474; formula HO4P, charge -2; SMILES O=P([O-])([O-])O
- 2 x H(+) [hydron]: CHEBI:15378; formula H, charge 1; SMILES [H+]
Status: approved, chemically balanced.

These participants make up RHEA:88039: phloretin + ATP + H2O = phloretin 2'-O-phosphate + AMP + phosphate + 2 H(+)
Comment: Published in: Hsu, C., Tsai, H.Y., Chen, S.D., Chang, C.F. and Su, N.W. Molecular insights into a promiscuous dikinase catalyzing monophosphorylation of structurally diverse natural polyphenols. ACS Catalysis 15 (2025) 13179–13191. DOI:10.1021/acscatal.5c03147
